Regulon: MYB3R-4 regulon
Species: Arabidopsis thaliana
Database: PlantRegMap
Regulator gene: AT5G11510, myb domain protein 3r-4

Targets (1):
- SYP111 (AT1G08560), syntaxin of plants 111: FunTFBS, literature, motif, motif_CE
